Compound: 1-Chloro-2,2-bis(4'-chlorophenyl)ethylene
KEGG compound C06637
Also called: DDMU

Properties
- Formula: C14H9Cl3
- Exact mass: 281.9770
- Mol weight: 283.57

Reactions
- 1-Chloro-2,2-bis(4'-chlorophenyl)ethylene + Reduced acceptor + 2 H+ <=> 1-Chloro-2,2-bis(4'-chlorophenyl)ethane + Acceptor (R05255)
- 1,1-Dichloro-2,2-bis(4-chlorophenyl)ethylene + H+ <=> 1-Chloro-2,2-bis(4'-chlorophenyl)ethylene + Cl- (R05268)
- TDE <=> 1-Chloro-2,2-bis(4'-chlorophenyl)ethylene + Hydrochloric acid (R05384, EC 4.5.1.-)
- 1-Chloro-2,2-bis(4'-chlorophenyl)ethylene + 2 H+ + 2 e- <=> 1-Chloro-2,2-bis(4'-chlorophenyl)ethane (R05398, EC 1.3.-.-)
- 1,1-Dichloro-2,2-bis(4-chlorophenyl)ethylene <=> 1-Chloro-2,2-bis(4'-chlorophenyl)ethylene + Cl- (R05497, EC 1.97.1.-)

Cross-references
- CAS: 1022-22-6
- PubChem: 8863
- ChEBI: 27454
- J-GLOBAL: J7.222B
